CPS1 (carbamoyl-phosphate synthase 1, mitochondrial)
Signalling relations curated in SPIKE. Organism: Homo sapiens.

Interacts with: ARAF (Y2H) [PMID 17145710]; H2AX (IP) [PMID 20000738]; RAF1 (Y2H) [PMID 17145710]; YWHAZ [PMID 15161933]